Ortholog: protein polybromo-1
KEGG ortholog K11757
Symbol: PBRM1, PB1

Pathways
ATP-dependent chromatin remodeling (map03082)
Hepatocellular carcinoma (map05225)

Diseases
Renal cell carcinoma (H00021)

Functional classification
KEGG Orthology (KO) > Brite Hierarchies > Protein families: genetic information processing > Transcription machinery
KEGG Orthology (KO) > Brite Hierarchies > Protein families: genetic information processing > Chromosome and associated proteins
Transcription machinery > Eukaryotic type > RNA polymerase II system > Coactivators > BAF/PBAF complex
Chromosome and associated proteins > Eukaryotic type > Chromatin remodeling factors > PBAF complex

Genes in model organisms
Homo sapiens (human): PBRM1
Mus musculus (house mouse): Pbrm1
Drosophila melanogaster (fruit fly): Dmel_CG11375
Caenorhabditis elegans (nematode): pbrm-1
Rattus norvegicus (rat): Pbrm1
Danio rerio (zebrafish): pbrm1l, pbrm1

References
Thompson M. Polybromo-1: the chromatin targeting subunit of the PBAF complex. Biochimie 91:309-19 (2009) doi:10.1016/j.biochi.2008.10.019
Varela I et al. Exome sequencing identifies frequent mutation of the SWI/SNF complex gene PBRM1 in renal carcinoma. Nature 469:539-42 (2011) doi:10.1038/nature09639
Duheille J and Montagne P. [Autoimmune mechanisms and post-anesthetic hepatitis]. Ann Anesthesiol Fr 17:327-34 (1976) PMID:1078522
